Organism: Homo sapiens
Source: DIANA-TarBase

Experimentally supported targets (120):
FKBP9, ATF4, MTURN, FLRT2, TXNIP, HSPB6, MAPK1, CLP1, WNK1, USP10, RNF216, LASP1, LRP10, NLK, CDH13, LARP1, UBC, RMND5A, EXT1, FASTKD4, PTPN1, CUL3, SPG11, DRAM1, IFNGR2,
PAFAH1B2, SET, SETD5, CUL4B, CBLB, YAP1, BFAR, SERPINH1, KBTBD2, TRAF7, FLII, ASCC2, C14orf119, ARRDC3, FPGT, LUM, CLASP1, PRPF8, SARS1, GYG1, MED23, SUSD6, ADNP, MAP4, HDLBP,
ING5, ATXN2L, ARHGEF10, COG1, THSD4, ZFP36L1, COL1A2, TRPC4AP, DIP2A, PLPP3, FBN1, SLC25A1, ATP6V0D1, CAVIN1, CHIC2, VEGFA, MCM7, BASP1, GGCX, EPB41L5, FBN2, CDCP1, INSIG1, CSF3, FGF2,
SRRM2, GREM1, ARID1B, CCND1, XPO6, ANLN, MID1IP1, AHNAK, PRDX6, UPF1, ETV5, RTRAF, POLR2D, UHMK1, CTSB, UBR4, ZFP36, MORF4L2, MTPN, UBAP2L, FRYL, URGCP, TLN1, THBS1, RPS8,
MTMR2, MKNK2, HIF1AN, TPM4, TMTC1, HELZ, MCM3, WBP2, SEMA4C, EDEM1, NRP1, MYADM, CUL9, STIP1, QSOX1, STAU1, ESYT1, SF3B3, TGOLN2, FBXO5

microRNA: hsa-miR-665
